# HLA-DRB1 (major histocompatibility complex, class II, DR beta 1)

Organism: Homo sapiens
Source: PhosphoSitePlus regulatory sites

Modified sites with a known effect (1):
- K254 ubiquitylation: FIYFRNQkGHSGLQP | function: intracellular localization | PMID 19117940

Protein type: Membrane protein, integral
UniProt: P01911
